BMI1: innate immunity interactions
Curated in InnateDB. Organism: Homo sapiens.

- BMI1 interacts with ACIN1 (physical association). coimmunoprecipitation, epithelial cell, prostate gland, PMID 24457600; affinity chromatography technology, PMID 24457600
- BMI1 interacts with ACTG1 (physical association). coimmunoprecipitation, epithelial cell, prostate gland, PMID 24457600; affinity chromatography technology, PMID 24457600
- BMI1 interacts with ACTN1 (physical association). coimmunoprecipitation, epithelial cell, prostate gland, PMID 24457600; affinity chromatography technology, PMID 24457600
- BMI1 interacts with ADAR (physical association). coimmunoprecipitation, epithelial cell, prostate gland, PMID 24457600; affinity chromatography technology, PMID 24457600
- BMI1 interacts with ADARB1 (physical association). coimmunoprecipitation, epithelial cell, prostate gland, PMID 24457600; affinity chromatography technology, PMID 24457600
- BMI1 interacts with AKAP8 (physical association). coimmunoprecipitation, epithelial cell, prostate gland, PMID 24457600; affinity chromatography technology, PMID 24457600
- BMI1 interacts with APOBEC3F (physical association). coimmunoprecipitation, epithelial cell, prostate gland, PMID 24457600; affinity chromatography technology, PMID 24457600
- BMI1 interacts with AQR (physical association). coimmunoprecipitation, epithelial cell, prostate gland, PMID 24457600; affinity chromatography technology, PMID 24457600
- BMI1 interacts with AR (physical association). coimmunoprecipitation, epithelial cell, prostate gland, PMID 24457600; affinity chromatography technology, PMID 24457600
- BMI1 interacts with ARG1 (physical association). coimmunoprecipitation, epithelial cell, prostate gland, PMID 24457600; affinity chromatography technology, PMID 24457600
- BMI1 interacts with ATP5B (physical association). coimmunoprecipitation, epithelial cell, prostate gland, PMID 24457600; affinity chromatography technology, PMID 24457600
- BMI1 interacts with ATP5I (physical association). coimmunoprecipitation, epithelial cell, prostate gland, PMID 24457600; affinity chromatography technology, PMID 24457600
- BMI1 interacts with ATXN2 (physical association). coimmunoprecipitation, epithelial cell, prostate gland, PMID 24457600; affinity chromatography technology, PMID 24457600
- BMI1 interacts with ATXN2L (physical association). coimmunoprecipitation, epithelial cell, prostate gland, PMID 24457600; affinity chromatography technology, PMID 24457600
- BMI1 interacts with BCLAF1 (physical association). coimmunoprecipitation, epithelial cell, prostate gland, PMID 24457600; affinity chromatography technology, PMID 24457600
- BMI1 interacts with BUD31 (physical association). coimmunoprecipitation, epithelial cell, prostate gland, PMID 24457600; affinity chromatography technology, PMID 24457600
- BMI1 interacts with C17orf85 (physical association). coimmunoprecipitation, epithelial cell, prostate gland, PMID 24457600; affinity chromatography technology, PMID 24457600
- BMI1 interacts with C22orf28 (physical association). coimmunoprecipitation, epithelial cell, prostate gland, PMID 24457600; affinity chromatography technology, PMID 24457600
- BMI1 interacts with CALM3 (physical association). coimmunoprecipitation, epithelial cell, prostate gland, PMID 24457600
- BMI1 interacts with CAPRIN1 (physical association). coimmunoprecipitation, epithelial cell, prostate gland, PMID 24457600; affinity chromatography technology, PMID 24457600
- BMI1 interacts with CAPZB (physical association). coimmunoprecipitation, epithelial cell, prostate gland, PMID 24457600; affinity chromatography technology, PMID 24457600
- BMI1 interacts with CASC3 (physical association). coimmunoprecipitation, epithelial cell, prostate gland, PMID 24457600; affinity chromatography technology, PMID 24457600
- BMI1 interacts with CBX8 (physical association). anti bait coimmunoprecipitation, PMID 17332741; affinity chromatography technology, PMID 19636380; affinity chromatography technology, PMID 20601937; anti bait coimmunoprecipitation, PMID 20543829; affinity chromatography technology, PMID 22325352; affinity chromatography technology, PMID 21282530; coimmunoprecipitation, epithelial cell, prostate gland, PMID 24457600; affinity chromatography technology, PMID 24457600
- BMI1 interacts with CELF1 (physical association). coimmunoprecipitation, epithelial cell, prostate gland, PMID 24457600; affinity chromatography technology, PMID 24457600
- BMI1 interacts with CHERP (physical association). coimmunoprecipitation, epithelial cell, prostate gland, PMID 24457600; affinity chromatography technology, PMID 24457600
- BMI1 interacts with CHTOP (physical association). coimmunoprecipitation, epithelial cell, prostate gland, PMID 24457600; affinity chromatography technology, PMID 24457600
- BMI1 interacts with CIRBP (physical association). coimmunoprecipitation, epithelial cell, prostate gland, PMID 24457600; affinity chromatography technology, PMID 24457600
- BMI1 interacts with CIZ1 (physical association). coimmunoprecipitation, epithelial cell, prostate gland, PMID 24457600; affinity chromatography technology, PMID 24457600
- BMI1 interacts with CNBP (physical association). coimmunoprecipitation, epithelial cell, prostate gland, PMID 24457600; affinity chromatography technology, PMID 24457600
- BMI1 interacts with CPEB4 (physical association). coimmunoprecipitation, epithelial cell, prostate gland, PMID 24457600; affinity chromatography technology, PMID 24457600
- BMI1 interacts with CRNKL1 (physical association). coimmunoprecipitation, epithelial cell, prostate gland, PMID 24457600; affinity chromatography technology, PMID 24457600
- BMI1 interacts with CSDA (physical association). coimmunoprecipitation, epithelial cell, prostate gland, PMID 24457600; affinity chromatography technology, PMID 24457600
- BMI1 interacts with CSNK2B (physical association). coimmunoprecipitation, epithelial cell, prostate gland, PMID 24457600; affinity chromatography technology, PMID 24457600
- BMI1 interacts with CSRP2 (physical association). coimmunoprecipitation, epithelial cell, prostate gland, PMID 24457600; affinity chromatography technology, PMID 24457600
- BMI1 interacts with DAZAP1 (physical association). coimmunoprecipitation, epithelial cell, prostate gland, PMID 24457600; affinity chromatography technology, PMID 24457600
- BMI1 interacts with DDX39B (physical association). coimmunoprecipitation, epithelial cell, prostate gland, PMID 24457600; affinity chromatography technology, PMID 24457600
- BMI1 interacts with DKC1 (physical association). coimmunoprecipitation, epithelial cell, prostate gland, PMID 24457600; affinity chromatography technology, PMID 24457600
- BMI1 interacts with DPF2 (physical association). coimmunoprecipitation, epithelial cell, prostate gland, PMID 24457600; affinity chromatography technology, PMID 24457600
- BMI1 interacts with DROSHA (physical association). coimmunoprecipitation, epithelial cell, prostate gland, PMID 24457600; affinity chromatography technology, PMID 24457600
- BMI1 interacts with DUSP14 (physical association). coimmunoprecipitation, epithelial cell, prostate gland, PMID 24457600; affinity chromatography technology, PMID 24457600
- BMI1 interacts with DYNC1H1 (physical association). coimmunoprecipitation, epithelial cell, prostate gland, PMID 24457600; affinity chromatography technology, PMID 24457600
- BMI1 interacts with DYNLL1 (physical association). coimmunoprecipitation, epithelial cell, prostate gland, PMID 24457600; affinity chromatography technology, PMID 24457600
- BMI1 interacts with EIF2C1 (physical association). coimmunoprecipitation, epithelial cell, prostate gland, PMID 24457600; affinity chromatography technology, PMID 24457600
- BMI1 interacts with EIF4A3 (physical association). coimmunoprecipitation, epithelial cell, prostate gland, PMID 24457600; affinity chromatography technology, PMID 24457600
- BMI1 interacts with ELAVL1 (physical association). coimmunoprecipitation, epithelial cell, prostate gland, PMID 24457600; affinity chromatography technology, PMID 24457600
- BMI1 interacts with ELAVL2 (physical association). coimmunoprecipitation, epithelial cell, prostate gland, PMID 24457600; affinity chromatography technology, PMID 24457600
- BMI1 interacts with ERH (physical association). coimmunoprecipitation, epithelial cell, prostate gland, PMID 24457600; affinity chromatography technology, PMID 24457600
- BMI1 interacts with ESRP1 (physical association). coimmunoprecipitation, epithelial cell, prostate gland, PMID 24457600; affinity chromatography technology, PMID 24457600
- BMI1 interacts with EWSR1 (physical association). coimmunoprecipitation, epithelial cell, prostate gland, PMID 24457600; affinity chromatography technology, PMID 24457600
- BMI1 interacts with FAM120A (physical association). coimmunoprecipitation, epithelial cell, prostate gland, PMID 24457600; affinity chromatography technology, PMID 24457600
- BMI1 interacts with FAM208A (physical association). coimmunoprecipitation, epithelial cell, prostate gland, PMID 24457600; affinity chromatography technology, PMID 24457600
- BMI1 interacts with FAM98A (physical association). coimmunoprecipitation, epithelial cell, prostate gland, PMID 24457600
- BMI1 interacts with FAM98B (physical association). coimmunoprecipitation, epithelial cell, prostate gland, PMID 24457600; affinity chromatography technology, PMID 24457600
- BMI1 interacts with FBL (physical association). coimmunoprecipitation, epithelial cell, prostate gland, PMID 24457600; affinity chromatography technology, PMID 24457600
- BMI1 interacts with FMR1 (physical association). coimmunoprecipitation, epithelial cell, prostate gland, PMID 24457600
- BMI1 interacts with FXR2 (physical association). coimmunoprecipitation, epithelial cell, prostate gland, PMID 24457600; affinity chromatography technology, PMID 24457600
- BMI1 interacts with G3BP2 (physical association). coimmunoprecipitation, epithelial cell, prostate gland, PMID 24457600; affinity chromatography technology, PMID 24457600
- BMI1 interacts with GCN1L1 (physical association). coimmunoprecipitation, epithelial cell, prostate gland, PMID 24457600; affinity chromatography technology, PMID 24457600
- BMI1 interacts with GEMIN2 (physical association). coimmunoprecipitation, epithelial cell, prostate gland, PMID 24457600; affinity chromatography technology, PMID 24457600
- BMI1 interacts with GEMIN4 (physical association). coimmunoprecipitation, epithelial cell, prostate gland, PMID 24457600; affinity chromatography technology, PMID 24457600
- BMI1 interacts with GEMIN5 (physical association). coimmunoprecipitation, epithelial cell, prostate gland, PMID 24457600; affinity chromatography technology, PMID 24457600
- BMI1 interacts with H1FX (physical association). coimmunoprecipitation, epithelial cell, prostate gland, PMID 24457600; affinity chromatography technology, PMID 24457600
- BMI1 interacts with H2AFY (physical association). coimmunoprecipitation, epithelial cell, prostate gland, PMID 24457600; affinity chromatography technology, PMID 24457600
- BMI1 interacts with HELZ (physical association). coimmunoprecipitation, epithelial cell, prostate gland, PMID 24457600; affinity chromatography technology, PMID 24457600
- BMI1 interacts with HIST1H2BB (physical association). coimmunoprecipitation, epithelial cell, prostate gland, PMID 24457600; affinity chromatography technology, PMID 24457600
- BMI1 interacts with HIST1H2BD (physical association). coimmunoprecipitation, epithelial cell, prostate gland, PMID 24457600; affinity chromatography technology, PMID 24457600
- BMI1 interacts with HIST1H4H (physical association). coimmunoprecipitation, epithelial cell, prostate gland, PMID 24457600
- BMI1 interacts with HP1BP3 (physical association). coimmunoprecipitation, epithelial cell, prostate gland, PMID 24457600; affinity chromatography technology, PMID 24457600
- BMI1 interacts with HSPA1A (physical association). coimmunoprecipitation, epithelial cell, prostate gland, PMID 24457600; affinity chromatography technology, PMID 24457600
- BMI1 interacts with ILF2 (physical association). coimmunoprecipitation, epithelial cell, prostate gland, PMID 24457600; affinity chromatography technology, PMID 24457600
- BMI1 interacts with ILF3 (physical association). coimmunoprecipitation, epithelial cell, prostate gland, PMID 24457600; affinity chromatography technology, PMID 24457600
- BMI1 interacts with INTS6 (physical association). coimmunoprecipitation, epithelial cell, prostate gland, PMID 24457600; affinity chromatography technology, PMID 24457600
- BMI1 interacts with KHDRBS1 (physical association). coimmunoprecipitation, epithelial cell, prostate gland, PMID 24457600; affinity chromatography technology, PMID 24457600
- BMI1 interacts with KHDRBS3 (physical association). coimmunoprecipitation, epithelial cell, prostate gland, PMID 24457600; affinity chromatography technology, PMID 24457600
- BMI1 interacts with KRR1 (physical association). coimmunoprecipitation, epithelial cell, prostate gland, PMID 24457600; affinity chromatography technology, PMID 24457600
- BMI1 interacts with LIMA1 (physical association). coimmunoprecipitation, epithelial cell, prostate gland, PMID 24457600; affinity chromatography technology, PMID 24457600
- BMI1 interacts with MAGOH (physical association). coimmunoprecipitation, epithelial cell, prostate gland, PMID 24457600; affinity chromatography technology, PMID 24457600
- BMI1 interacts with MEPCE (physical association). coimmunoprecipitation, epithelial cell, prostate gland, PMID 24457600; affinity chromatography technology, PMID 24457600
- BMI1 interacts with MRTO4 (physical association). coimmunoprecipitation, epithelial cell, prostate gland, PMID 24457600; affinity chromatography technology, PMID 24457600
- BMI1 interacts with MSI2 (physical association). coimmunoprecipitation, epithelial cell, prostate gland, PMID 24457600; affinity chromatography technology, PMID 24457600
- BMI1 interacts with MYBBP1A (physical association). coimmunoprecipitation, epithelial cell, prostate gland, PMID 24457600; affinity chromatography technology, PMID 24457600
- BMI1 interacts with MYEF2 (physical association). coimmunoprecipitation, epithelial cell, prostate gland, PMID 24457600; affinity chromatography technology, PMID 24457600
- BMI1 interacts with NCBP1 (physical association). coimmunoprecipitation, epithelial cell, prostate gland, PMID 24457600; affinity chromatography technology, PMID 24457600
- BMI1 interacts with NCBP2 (physical association). coimmunoprecipitation, epithelial cell, prostate gland, PMID 24457600; affinity chromatography technology, PMID 24457600
- BMI1 interacts with NCL (physical association). coimmunoprecipitation, epithelial cell, prostate gland, PMID 24457600; affinity chromatography technology, PMID 24457600
- BMI1 interacts with NCOA5 (physical association). coimmunoprecipitation, epithelial cell, prostate gland, PMID 24457600; affinity chromatography technology, PMID 24457600
- BMI1 interacts with NDUFA4 (physical association). coimmunoprecipitation, epithelial cell, prostate gland, PMID 24457600; affinity chromatography technology, PMID 24457600
- BMI1 interacts with NHP2 (physical association). coimmunoprecipitation, epithelial cell, prostate gland, PMID 24457600; affinity chromatography technology, PMID 24457600
- BMI1 interacts with NHP2L1 (physical association). coimmunoprecipitation, epithelial cell, prostate gland, PMID 24457600; affinity chromatography technology, PMID 24457600
- BMI1 interacts with NME1 (physical association). coimmunoprecipitation, epithelial cell, prostate gland, PMID 24457600; affinity chromatography technology, PMID 24457600
- BMI1 interacts with NME4 (physical association). coimmunoprecipitation, epithelial cell, prostate gland, PMID 24457600
- BMI1 interacts with NOP10 (physical association). coimmunoprecipitation, epithelial cell, prostate gland, PMID 24457600; affinity chromatography technology, PMID 24457600
- BMI1 interacts with NOP58 (physical association). coimmunoprecipitation, epithelial cell, prostate gland, PMID 24457600; affinity chromatography technology, PMID 24457600
- BMI1 interacts with NUFIP2 (physical association). coimmunoprecipitation, epithelial cell, prostate gland, PMID 24457600; affinity chromatography technology, PMID 24457600
- BMI1 interacts with NUMA1 (physical association). coimmunoprecipitation, epithelial cell, prostate gland, PMID 24457600; affinity chromatography technology, PMID 24457600
- BMI1 interacts with P4HB (physical association). coimmunoprecipitation, epithelial cell, prostate gland, PMID 24457600; affinity chromatography technology, PMID 24457600
- BMI1 interacts with PABPC4 (physical association). coimmunoprecipitation, epithelial cell, prostate gland, PMID 24457600; affinity chromatography technology, PMID 24457600
- BMI1 interacts with PABPN1 (physical association). coimmunoprecipitation, epithelial cell, prostate gland, PMID 24457600; affinity chromatography technology, PMID 24457600
- BMI1 interacts with PAIP1 (physical association). coimmunoprecipitation, epithelial cell, prostate gland, PMID 24457600; affinity chromatography technology, PMID 24457600
- BMI1 interacts with PCNP (physical association). coimmunoprecipitation, epithelial cell, prostate gland, PMID 24457600; affinity chromatography technology, PMID 24457600
- BMI1 interacts with PGAM5 (physical association). coimmunoprecipitation, epithelial cell, prostate gland, PMID 24457600; affinity chromatography technology, PMID 24457600
- BMI1 interacts with PHC3 (physical association). affinity chromatography technology, PMID 19636380; affinity chromatography technology, PMID 22325352; coimmunoprecipitation, epithelial cell, prostate gland, PMID 24457600; affinity chromatography technology, PMID 24457600
- BMI1 interacts with PHF3 (physical association). coimmunoprecipitation, epithelial cell, prostate gland, PMID 24457600; affinity chromatography technology, PMID 24457600
- BMI1 interacts with PHF5A (physical association). coimmunoprecipitation, epithelial cell, prostate gland, PMID 24457600; affinity chromatography technology, PMID 24457600
- BMI1 interacts with PKP1 (physical association). coimmunoprecipitation, epithelial cell, prostate gland, PMID 24457600; affinity chromatography technology, PMID 24457600
- BMI1 interacts with PLEC (physical association). coimmunoprecipitation, epithelial cell, prostate gland, PMID 24457600; affinity chromatography technology, PMID 24457600
- BMI1 interacts with PLRG1 (physical association). coimmunoprecipitation, epithelial cell, prostate gland, PMID 24457600; affinity chromatography technology, PMID 24457600
- BMI1 interacts with POTEE (physical association). coimmunoprecipitation, epithelial cell, prostate gland, PMID 24457600; affinity chromatography technology, PMID 24457600
- BMI1 interacts with PPHLN1 (physical association). coimmunoprecipitation, epithelial cell, prostate gland, PMID 24457600; affinity chromatography technology, PMID 24457600
- BMI1 interacts with PPIB (physical association). coimmunoprecipitation, epithelial cell, prostate gland, PMID 24457600; affinity chromatography technology, PMID 24457600
- BMI1 interacts with PPIL1 (physical association). coimmunoprecipitation, epithelial cell, prostate gland, PMID 24457600; affinity chromatography technology, PMID 24457600
- BMI1 interacts with PRDX4 (physical association). coimmunoprecipitation, epithelial cell, prostate gland, PMID 24457600; affinity chromatography technology, PMID 24457600
- BMI1 interacts with PRIC285 (physical association). coimmunoprecipitation, epithelial cell, prostate gland, PMID 24457600; affinity chromatography technology, PMID 24457600
- BMI1 interacts with PRKRA (physical association). coimmunoprecipitation, epithelial cell, prostate gland, PMID 24457600; affinity chromatography technology, PMID 24457600
- BMI1 interacts with PRRC2A (physical association). coimmunoprecipitation, epithelial cell, prostate gland, PMID 24457600; affinity chromatography technology, PMID 24457600
- BMI1 interacts with PTBP1 (physical association). coimmunoprecipitation, epithelial cell, prostate gland, PMID 24457600; affinity chromatography technology, PMID 24457600
- BMI1 interacts with PTBP3 (physical association). coimmunoprecipitation, epithelial cell, prostate gland, PMID 24457600; affinity chromatography technology, PMID 24457600
- BMI1 interacts with PTPLAD1 (physical association). coimmunoprecipitation, epithelial cell, prostate gland, PMID 24457600; affinity chromatography technology, PMID 24457600
- BMI1 interacts with PUM2 (physical association). coimmunoprecipitation, epithelial cell, prostate gland, PMID 24457600; affinity chromatography technology, PMID 24457600
- BMI1 interacts with PURA (physical association). coimmunoprecipitation, epithelial cell, prostate gland, PMID 24457600; affinity chromatography technology, PMID 24457600
- BMI1 interacts with PURB (physical association). coimmunoprecipitation, epithelial cell, prostate gland, PMID 24457600; affinity chromatography technology, PMID 24457600
- BMI1 interacts with PYCR1 (physical association). coimmunoprecipitation, epithelial cell, prostate gland, PMID 24457600; affinity chromatography technology, PMID 24457600
- BMI1 interacts with RALY (physical association). coimmunoprecipitation, epithelial cell, prostate gland, PMID 24457600; affinity chromatography technology, PMID 24457600
- BMI1 interacts with RBFOX2 (physical association). coimmunoprecipitation, epithelial cell, prostate gland, PMID 24457600; affinity chromatography technology, PMID 24457600
- BMI1 interacts with RBM14 (physical association). coimmunoprecipitation, epithelial cell, prostate gland, PMID 24457600; affinity chromatography technology, PMID 24457600
- BMI1 interacts with REPIN1 (physical association). coimmunoprecipitation, epithelial cell, prostate gland, PMID 24457600; affinity chromatography technology, PMID 24457600
- BMI1 interacts with RING1 (physical association). affinity chromatography technology, PMID 15386022; affinity chromatography technology, PMID 16751658; affinity chromatography technology, PMID 19636380; affinity chromatography technology, PMID 9199346; affinity chromatography technology, PMID 22325352; affinity chromatography technology, PMID 22897849; coimmunoprecipitation, epithelial cell, prostate gland, PMID 24457600; affinity chromatography technology, PMID 24457600; two hybrid, PMID 25416956
- BMI1 interacts with RNF2 (physical association). affinity chromatography technology, PMID 17157253; affinity chromatography technology, PMID 19636380; affinity chromatography technology, PMID 16751658; anti bait coimmunoprecipitation, PMID 20543829; affinity chromatography technology, PMID 15563468; affinity chromatography technology, PMID 22493164; affinity chromatography technology, PMID 22325352; affinity chromatography technology, PMID 21676867; affinity chromatography technology, PMID 23207902; affinity chromatography technology, PMID 12589020; anti bait coimmunoprecipitation, epithelial cell, prostate gland, PMID 24457600; affinity chromatography technology, PMID 24457600; pull down, PMID 22902369
- BMI1 interacts with RPLP1 (physical association). coimmunoprecipitation, epithelial cell, prostate gland, PMID 24457600; affinity chromatography technology, PMID 24457600
- BMI1 interacts with RSRC1 (physical association). coimmunoprecipitation, epithelial cell, prostate gland, PMID 24457600; affinity chromatography technology, PMID 24457600
- BMI1 interacts with RUVBL2 (physical association). coimmunoprecipitation, epithelial cell, prostate gland, PMID 24457600; affinity chromatography technology, PMID 24457600
- BMI1 interacts with RYBP (physical association). affinity chromatography technology, PMID 22325352; coimmunoprecipitation, epithelial cell, prostate gland, PMID 24457600; affinity chromatography technology, PMID 24457600
- BMI1 interacts with SAFB2 (physical association). coimmunoprecipitation, epithelial cell, prostate gland, PMID 24457600; affinity chromatography technology, PMID 24457600
- BMI1 interacts with SAP18 (physical association). coimmunoprecipitation, epithelial cell, prostate gland, PMID 24457600; affinity chromatography technology, PMID 24457600
- BMI1 interacts with SART3 (physical association). coimmunoprecipitation, epithelial cell, prostate gland, PMID 24457600; affinity chromatography technology, PMID 24457600
- BMI1 interacts with SCAF11 (physical association). coimmunoprecipitation, epithelial cell, prostate gland, PMID 24457600; affinity chromatography technology, PMID 24457600
- BMI1 interacts with SCMH1 (physical association). affinity chromatography technology, PMID 22325352; coimmunoprecipitation, epithelial cell, prostate gland, PMID 24457600; affinity chromatography technology, PMID 24457600
- BMI1 interacts with SERPINB12 (physical association). coimmunoprecipitation, epithelial cell, prostate gland, PMID 24457600; affinity chromatography technology, PMID 24457600
- BMI1 interacts with SKIV2L2 (physical association). coimmunoprecipitation, epithelial cell, prostate gland, PMID 24457600; affinity chromatography technology, PMID 24457600
- BMI1 interacts with SLC25A11 (physical association). coimmunoprecipitation, epithelial cell, prostate gland, PMID 24457600; affinity chromatography technology, PMID 24457600
- BMI1 interacts with SLTM (physical association). coimmunoprecipitation, epithelial cell, prostate gland, PMID 24457600; affinity chromatography technology, PMID 24457600
- BMI1 interacts with SMARCA4 (physical association). coimmunoprecipitation, epithelial cell, prostate gland, PMID 24457600; affinity chromatography technology, PMID 24457600
- BMI1 interacts with SMU1 (physical association). coimmunoprecipitation, epithelial cell, prostate gland, PMID 24457600; affinity chromatography technology, PMID 24457600
- BMI1 interacts with SNW1 (physical association). coimmunoprecipitation, epithelial cell, prostate gland, PMID 24457600; affinity chromatography technology, PMID 24457600
- BMI1 interacts with SON (physical association). coimmunoprecipitation, epithelial cell, prostate gland, PMID 24457600; affinity chromatography technology, PMID 24457600
- BMI1 interacts with SPEN (physical association). coimmunoprecipitation, epithelial cell, prostate gland, PMID 24457600; affinity chromatography technology, PMID 24457600
- BMI1 interacts with SRP14 (physical association). coimmunoprecipitation, epithelial cell, prostate gland, PMID 24457600; affinity chromatography technology, PMID 24457600
- BMI1 interacts with SRP9 (physical association). coimmunoprecipitation, epithelial cell, prostate gland, PMID 24457600; affinity chromatography technology, PMID 24457600
- BMI1 interacts with SRPK2 (physical association). coimmunoprecipitation, epithelial cell, prostate gland, PMID 24457600; affinity chromatography technology, PMID 24457600
- BMI1 interacts with SRRT (physical association). coimmunoprecipitation, epithelial cell, prostate gland, PMID 24457600; affinity chromatography technology, PMID 24457600
- BMI1 interacts with SSB (physical association). coimmunoprecipitation, epithelial cell, prostate gland, PMID 24457600; affinity chromatography technology, PMID 24457600
- BMI1 interacts with SSR4 (physical association). coimmunoprecipitation, epithelial cell, prostate gland, PMID 24457600; affinity chromatography technology, PMID 24457600
- BMI1 interacts with STAU2 (physical association). coimmunoprecipitation, epithelial cell, prostate gland, PMID 24457600; affinity chromatography technology, PMID 24457600
- BMI1 interacts with STRAP (physical association). coimmunoprecipitation, epithelial cell, prostate gland, PMID 24457600; affinity chromatography technology, PMID 24457600
- BMI1 interacts with STRBP (physical association). coimmunoprecipitation, epithelial cell, prostate gland, PMID 24457600; affinity chromatography technology, PMID 24457600
- BMI1 interacts with SUGP1 (physical association). coimmunoprecipitation, epithelial cell, prostate gland, PMID 24457600; affinity chromatography technology, PMID 24457600
- BMI1 interacts with SUPT6H (physical association). coimmunoprecipitation, epithelial cell, prostate gland, PMID 24457600; affinity chromatography technology, PMID 24457600
- BMI1 interacts with TARDBP (physical association). coimmunoprecipitation, epithelial cell, prostate gland, PMID 24457600; affinity chromatography technology, PMID 24457600
- BMI1 interacts with TDRD1 (physical association). coimmunoprecipitation, epithelial cell, prostate gland, PMID 24457600; affinity chromatography technology, PMID 24457600
- BMI1 interacts with THRAP3 (physical association). coimmunoprecipitation, epithelial cell, prostate gland, PMID 24457600; affinity chromatography technology, PMID 24457600
- BMI1 interacts with TNRC6B (physical association). coimmunoprecipitation, epithelial cell, prostate gland, PMID 24457600; affinity chromatography technology, PMID 24457600
- BMI1 interacts with TRA2A (physical association). coimmunoprecipitation, epithelial cell, prostate gland, PMID 24457600; affinity chromatography technology, PMID 24457600
- BMI1 interacts with TRAF4 (physical association). coimmunoprecipitation, epithelial cell, prostate gland, PMID 24457600; affinity chromatography technology, PMID 24457600
- BMI1 interacts with TRIM25 (physical association). coimmunoprecipitation, epithelial cell, prostate gland, PMID 24457600; affinity chromatography technology, PMID 24457600
- BMI1 interacts with TRIM28 (physical association). coimmunoprecipitation, epithelial cell, prostate gland, PMID 24457600; affinity chromatography technology, PMID 24457600
- BMI1 interacts with UBAP2L (physical association). coimmunoprecipitation, epithelial cell, prostate gland, PMID 24457600; affinity chromatography technology, PMID 24457600
- BMI1 interacts with UBL5 (physical association). coimmunoprecipitation, epithelial cell, prostate gland, PMID 24457600; affinity chromatography technology, PMID 24457600
- BMI1 interacts with UPF1 (physical association). coimmunoprecipitation, epithelial cell, prostate gland, PMID 24457600; affinity chromatography technology, PMID 24457600
- BMI1 interacts with WDR12 (physical association). coimmunoprecipitation, epithelial cell, prostate gland, PMID 24457600; affinity chromatography technology, PMID 24457600
- BMI1 interacts with WDR33 (physical association). coimmunoprecipitation, epithelial cell, prostate gland, PMID 24457600; affinity chromatography technology, PMID 24457600
- BMI1 interacts with WDR5 (physical association). coimmunoprecipitation, epithelial cell, prostate gland, PMID 24457600; affinity chromatography technology, PMID 24457600
- BMI1 interacts with XRN2 (physical association). coimmunoprecipitation, epithelial cell, prostate gland, PMID 24457600; affinity chromatography technology, PMID 24457600
- BMI1 interacts with YAF2 (physical association). affinity chromatography technology, PMID 22325352; coimmunoprecipitation, epithelial cell, prostate gland, PMID 24457600; affinity chromatography technology, PMID 24457600
- BMI1 interacts with YBX1 (physical association). coimmunoprecipitation, epithelial cell, prostate gland, PMID 24457600; affinity chromatography technology, PMID 24457600
- BMI1 interacts with YTHDC1 (physical association). coimmunoprecipitation, epithelial cell, prostate gland, PMID 24457600; affinity chromatography technology, PMID 24457600
- BMI1 interacts with YTHDF2 (physical association). coimmunoprecipitation, epithelial cell, prostate gland, PMID 24457600; affinity chromatography technology, PMID 24457600
- BMI1 interacts with YTHDF3 (physical association). coimmunoprecipitation, epithelial cell, prostate gland, PMID 24457600; affinity chromatography technology, PMID 24457600
- BMI1 interacts with YY1 (physical association). coimmunoprecipitation, epithelial cell, prostate gland, PMID 24457600; affinity chromatography technology, PMID 24457600
- BMI1 interacts with ZC3HAV1 (physical association). coimmunoprecipitation, epithelial cell, prostate gland, PMID 24457600; affinity chromatography technology, PMID 24457600
- BMI1 interacts with ZCCHC8 (physical association). coimmunoprecipitation, epithelial cell, prostate gland, PMID 24457600; affinity chromatography technology, PMID 24457600
- BMI1 interacts with ZFR (physical association). coimmunoprecipitation, epithelial cell, prostate gland, PMID 24457600; affinity chromatography technology, PMID 24457600
- BMI1 interacts with ZNF326 (physical association). coimmunoprecipitation, epithelial cell, prostate gland, PMID 24457600; affinity chromatography technology, PMID 24457600
- BMI1 interacts with ZNF385B (physical association). coimmunoprecipitation, epithelial cell, prostate gland, PMID 24457600; affinity chromatography technology, PMID 24457600
- BMI1 interacts with ZNF638 (physical association). coimmunoprecipitation, epithelial cell, prostate gland, PMID 24457600; affinity chromatography technology, PMID 24457600
- BMI1 interacts with ZNF787 (physical association). coimmunoprecipitation, epithelial cell, prostate gland, PMID 24457600; affinity chromatography technology, PMID 24457600
- CBX2 interacts with BMI1 (physical association). affinity chromatography technology, PMID 19636380; affinity chromatography technology, PMID 22325352; affinity chromatography technology, PMID 21282530; coimmunoprecipitation, epithelial cell, prostate gland, PMID 24457600; affinity chromatography technology, PMID 24457600
- EED interacts with BMI1 (physical association). anti bait coimmunoprecipitation, epithelial cell, prostate gland, PMID 24457600; affinity chromatography technology, PMID 24457600
- EGR1 interacts with BMI1 (physical association; EGR1 dna). chromatin immunoprecipitation assay, epithelial cell, embryonic kidney cell line, PMID 18519690
- HIST1H2AE interacts with BMI1 (physical association). coimmunoprecipitation, epithelial cell, prostate gland, PMID 24457600
- MRM1 interacts with BMI1 (physical association). coimmunoprecipitation, epithelial cell, prostate gland, PMID 24457600; affinity chromatography technology, PMID 24457600
- PHC2 interacts with BMI1 (physical association). affinity chromatography technology, PMID 19636380; affinity chromatography technology, PMID 16751658; affinity chromatography technology, PMID 9121482; affinity chromatography technology, PMID 22325352; coimmunoprecipitation, epithelial cell, prostate gland, PMID 24457600; affinity chromatography technology, PMID 24457600; two hybrid, PMID 25416956
- TAF15 interacts with BMI1 (physical association). coimmunoprecipitation, epithelial cell, prostate gland, PMID 24457600; affinity chromatography technology, PMID 24457600
- Ubiquitination reaction involving BMI1 and UBB (ubiquitination reaction). ubiquitinase assay, T cell, T-lymphocyte cell line, PMID 24816145